Kinetic measurements of one enzymatic reaction
Sus scrofa: D-threo-aldose 1-dehydrogenase (EC 1.1.1.122). Source: Isolation of diphosphopyridine nucleotide-dependent L-fucose dehydrogenase from pork liver (PMID 4309152).
  forward direction; tissue liver; rate law Michaelis-Menten; pH 8, 37 °C; concentration(NAD+) 0.0005 M, concentration(unknown compound) 0.0027 mg/ml, Km(D-Lyxose) 0.048 M, concentration(D-Lyxose) 0 to 0.0025 M

Reaction: NAD+ + D-Lyxose <-> NADH + H+ + D-Lyxono-1,5-lactone (SABIO-RK)